EC 2.5.1.141: heme o synthase (part 2 of 2)

Class: Transferases (EC 2.-.-.-) > Transferring alkyl or aryl groups, other than methyl groups (EC 2.5.-.-) > Transferring alkyl or aryl groups, other than methyl groups (EC 2.5.1.-)
Reaction catalysed:
- heme b + (2E,6E)-farnesyl diphosphate + H2O = Fe(II)-heme o + diphosphate
Rhea reactions: heme b + (2E,6E)-farnesyl diphosphate + H2O = Fe(II)-heme o + diphosphate (RHEA:28070)
Comments:
- The enzyme, found in many archaea, bacteria, and eukaryotes, produces heme o, which in many cases is further modified into heme a.
- In organisms that produce heme a, the enzyme forms a complex with heme a synthase.
- In some archaeal species the enzyme transfers a geranylgeranyl group instead of a farnesyl group.
Cofactors recorded on its proteins: Mg(2+) (1), Ca(2+) (1)
Pathways recorded on its proteins:
- Porphyrin-containing compound metabolism; heme O biosynthesis; heme O from protoheme (526)

- Mycobacterium bovis (strain BCG / Tokyo 172 / ATCC 35737 / TMC 1019): ctaB (C1AN96)
- Mycobacterium leprae (strain TN): ctaB (Q9CCN4)
- Mycobacterium sp. (strain JLS): ctaB (A3PZB2)
- Mycobacterium sp. (strain KMS): ctaB (A1UFQ0)
- Mycobacterium sp. (strain MCS): ctaB (Q1B9B1)
- Mycobacterium tuberculosis (strain ATCC 25177 / H37Ra): ctaB (A5U2F4)
- Mycobacterium tuberculosis (strain ATCC 25618 / H37Rv): ctaB (P9WFR7)
- Mycobacterium tuberculosis (strain CDC 1551 / Oshkosh): ctaB (P9WFR6)
- Mycobacterium tuberculosis (strain F11): ctaB1 (A1QRH1)
- Mycobacterium ulcerans (strain Agy99): ctaB (A0PPP7)
- Mycobacteroides abscessus (strain ATCC 19977 / DSM 44196 / CCUG 20993 / CIP 104536 / JCM 13569 / NCTC 13031 / TMC 1543 / L948) (Mycobacterium abscessus): ctaB (B1MC66)
- Mycolicibacterium gilvum (strain PYR-GCK) (Mycobacterium gilvum (strain PYR-GCK)): ctaB (A4TC38)
- Mycolicibacterium paratuberculosis (strain ATCC BAA-968 / K-10) (Mycobacterium paratuberculosis): ctaB (Q741B3)
- Mycolicibacterium smegmatis (strain ATCC 700084 / mc(2)155) (Mycobacterium smegmatis): ctaB (A0QWY2)
- Mycolicibacterium vanbaalenii (strain DSM 7251 / JCM 13017 / BCRC 16820 / KCTC 9966 / NRRL B-24157 / PYR-1) (Mycobacterium vanbaalenii): ctaB (A1T8M8)
- Myxococcus xanthus (strain DK1622): ctaB (Q1D1K4)
- Natronomonas pharaonis (strain ATCC 35678 / DSM 2160 / CIP 103997 / JCM 8858 / NBRC 14720 / NCIMB 2260 / Gabara) (Halobacterium pharaonis): ctaB1 (Q3IRC9), ctaB2 (Q3INR7)
- Nitratidesulfovibrio vulgaris (strain ATCC 29579 / DSM 644 / CCUG 34227 / NCIMB 8303 / VKM B-1760 / Hildenborough) (Desulfovibrio vulgaris): ctaB (Q72B27)
- Nitratidesulfovibrio vulgaris (strain DP4) (Desulfovibrio vulgaris): ctaB (A1VD51)
- Nitrobacter hamburgensis (strain DSM 10229 / NCIMB 13809 / X14): ctaB1 (Q1QHV7)
- Nitrobacter winogradskyi (strain ATCC 25391 / DSM 10237 / CIP 104748 / NCIMB 11846 / Nb-255): ctaB1 (Q3SW48), ctaB2 (Q3SUL3)
- Nitrosococcus oceani (strain ATCC 19707 / BCRC 17464 / JCM 30415 / NCIMB 11848 / C-107): cyoE (Q3J6R6)
- Nitrosomonas europaea (strain ATCC 19718 / CIP 103999 / KCTC 2705 / NBRC 14298): ctaB (Q82VQ6)
- Nitrosomonas eutropha (strain DSM 101675 / C91 / Nm57): ctaB (Q0ADH9)
- Nitrosospira multiformis (strain ATCC 25196 / NCIMB 11849 / C 71): ctaB (Q2YCM2)
- Nocardia farcinica (strain IFM 10152): ctaB (Q5YTS1)
- Nocardioides sp. (strain ATCC BAA-499 / JS614): ctaB (A1SJR1)
- Nostoc sp. (strain PCC 7120 / SAG 25.82 / UTEX 2576): ctaB (Q8YYA3)
- Novosphingobium aromaticivorans (strain ATCC 700278 / DSM 12444 / CCUG 56034 / CIP 105152 / NBRC 16084 / F199): ctaB (Q2G9W3)
- Oceanobacillus iheyensis (strain DSM 14371 / CIP 107618 / JCM 11309 / KCTC 3954 / HTE831): ctaB (Q8CXI8)
- Oleidesulfovibrio alaskensis (strain ATCC BAA-1058 / DSM 17464 / G20) (Desulfovibrio alaskensis): ctaB (Q310M2)
- Opitutus terrae (strain DSM 11246 / JCM 15787 / PB90-1): ctaB (B1ZMT0)
- Orientia tsutsugamushi (strain Boryong) (Rickettsia tsutsugamushi): ctaB (A5CF31)
- Orientia tsutsugamushi (strain Ikeda) (Rickettsia tsutsugamushi): ctaB (B3CTF6)
- Paenarthrobacter aurescens (strain TC1): ctaB (A1R6I0)
- Paraburkholderia xenovorans (strain LB400): ctaB (Q146A1)
- Paracidovorax citrulli (strain AAC00-1) (Acidovorax citrulli): ctaB (A1TU04)
- Paracoccus denitrificans: ctaB (P08301)
- Paracoccus denitrificans (strain Pd 1222): ctaB (A1BA40)
- Parafrankia sp. (strain EAN1pec): ctaB (A8KYS6)
- Paramagnetospirillum magneticum (strain ATCC 700264 / AMB-1) (Magnetospirillum magneticum): ctaB1 (Q2W9D1), ctaB2 (Q2W548)
- Parasynechococcus marenigrum (strain WH8102): ctaB (Q7U550)
- Parvibaculum lavamentivorans (strain DS-1 / DSM 13023 / NCIMB 13966): ctaB (A7HQW1)
- Pectobacterium atrosepticum (strain SCRI 1043 / ATCC BAA-672) (Erwinia carotovora subsp. atroseptica): cyoE (Q6D836)
- Pectobacterium carotovorum subsp. carotovorum (strain PC1): cyoE (C6DB46)
- Pelagibacter ubique (strain HTCC1062): ctaB (Q4FPD2)
- Photobacterium profundum (strain SS9): cyoE (Q6LVR2)
- Photorhabdus laumondii subsp. laumondii (strain DSM 15139 / CIP 105565 / TT01) (Photorhabdus luminescens subsp. laumondii): cyoE (Q7N0K3)
- Picosynechococcus sp. (strain ATCC 27264 / PCC 7002 / PR-6) (Agmenellum quadruplicatum): ctaB (B1XKB3)
- Picrophilus torridus (strain ATCC 700027 / DSM 9790 / JCM 10055 / NBRC 100828 / KAW 2/3): ctaB1 (Q6L147), ctaB2 (Q6KZG0)
- Polaromonas naphthalenivorans (strain CJ2): ctaB (A1VKM6)
- Polaromonas sp. (strain JS666 / ATCC BAA-500): ctaB (Q12E37)
- Polynucleobacter asymbioticus (strain DSM 18221 / CIP 109841 / QLW-P1DMWA-1) (Polynucleobacter necessarius subsp. asymbioticus): ctaB (A4T079)
- Polynucleobacter necessarius subsp. necessarius (strain STIR1): ctaB (B1XS75)
- Pongo abelii (Sumatran orangutan) (Pongo pygmaeus abelii): COX10 (Q5R460)
- Prochlorococcus marinus (strain AS9601): ctaB (A2BPT0)
- Prochlorococcus marinus (strain MIT 9215): ctaB (A8G3G2)
- Prochlorococcus marinus (strain MIT 9301): ctaB (A3PBH0)
- Prochlorococcus marinus (strain MIT 9303): ctaB (A2C7D7)
- Prochlorococcus marinus (strain MIT 9312): ctaB (Q31C87)
- Prochlorococcus marinus (strain MIT 9313): ctaB (Q7V638)
- Prochlorococcus marinus (strain MIT 9515): ctaB (A2BVA8)
- Prochlorococcus marinus (strain NATL1A): ctaB (A2C0Q4)
- Prochlorococcus marinus (strain NATL2A): ctaB (Q46GX1)
- Prochlorococcus marinus (strain SARG / CCMP1375 / SS120): ctaB (Q7VDD5)
- Prochlorococcus marinus subsp. pastoris (strain CCMP1986 / NIES-2087 / MED4): ctaB (Q7V2M7)
- Protochlamydia amoebophila (strain UWE25): ctaB (Q6MBY2)
- Pseudarthrobacter chlorophenolicus (strain ATCC 700700 / DSM 12829 / CIP 107037 / JCM 12360 / KCTC 9906 / NCIMB 13794 / A6) (Arthrobacter chlorophenolicus): ctaB (B8H7N5)
- Pseudoalteromonas atlantica (strain T6c / ATCC BAA-1087): cyoE1 (Q15WB8), cyoE2 (Q15N01)
- Pseudoalteromonas translucida (strain TAC 125): cyoE1 (Q3IHM5), cyoE2 (Q3IJQ0)
- Pseudomonas aeruginosa (strain ATCC 15692 / DSM 22644 / CIP 104116 / JCM 14847 / LMG 12228 / 1C / PRS 101 / PAO1): cyoE1 (Q9I719), cyoE2 (Q9I423)
- Pseudomonas aeruginosa (strain UCBPP-PA14): cyoE1 (Q02UW5), cyoE2 (Q02JG2)
- Pseudomonas entomophila (strain DSM 28517 / CCUG 61470 / CECT 7985 / L48): cyoE1 (Q1IGZ4), cyoE2 (Q1IEP0)
- Pseudomonas fluorescens (strain ATCC BAA-477 / NRRL B-23932 / Pf-5): cyoE1 (Q4KKL2), cyoE2 (Q4K6M1)
- Pseudomonas fluorescens (strain Pf0-1): cyoE1 (Q3KK91), cyoE2 (Q3K773)
- Pseudomonas paraeruginosa (strain DSM 24068 / PA7) (Pseudomonas aeruginosa (strain PA7)): cyoE1 (A6UXP9), cyoE2 (A6V8N8)
- Pseudomonas putida (Arthrobacter siderocapsulatus): cyoE (Q9WWR5)
- Pseudomonas putida (strain ATCC 47054 / DSM 6125 / CFBP 8728 / NCIMB 11950 / KT2440): cyoE1 (Q88RL9), cyoE2 (Q88PN3)
- Pseudomonas putida (strain ATCC 700007 / DSM 6899 / JCM 31910 / BCRC 17059 / LMG 24140 / F1): cyoE1 (A5VWP2), cyoE2 (A5VYP1)
- Pseudomonas putida (strain GB-1): cyoE1 (B0KFZ0), cyoE2 (B0KPE4)
- Pseudomonas putida (strain W619): cyoE1 (B1J467), cyoE2 (B1JDU9)
- Pseudomonas savastanoi pv. phaseolicola (strain 1448A / Race 6) (Pseudomonas syringae pv. phaseolicola (strain 1448A / Race 6)): cyoE (Q48M92)
- Pseudomonas syringae pv. syringae (strain B728a): cyoE (Q4ZXC3)
- Pseudomonas syringae pv. tomato (strain ATCC BAA-871 / DC3000): cyoE (Q887G7)
- Psychromonas ingrahamii (strain DSM 17664 / CCUG 51855 / 37): cyoE (A1SY55)
- Pyricularia oryzae (strain 70-15 / ATCC MYA-4617 / FGSC 8958) (Rice blast fungus) (Magnaporthe oryzae): COX10 (P0C150)
- Pyrobaculum aerophilum (strain ATCC 51768 / DSM 7523 / JCM 9630 / CIP 104966 / NBRC 100827 / IM2): ctaB1 (Q8ZXD4), ctaB2 (Q8ZST3)
- Pyrobaculum arsenaticum (strain DSM 13514 / JCM 11321 / PZ6): ctaB (A4WIG5)
- Pyrobaculum calidifontis (strain DSM 21063 / JCM 11548 / VA1): ctaB1 (A3MXH2), ctaB2 (A3MXJ5)
- Pyrobaculum islandicum (strain DSM 4184 / JCM 9189 / GEO3): ctaB (A1RRA6)
- Pyrobaculum neutrophilum (strain DSM 2338 / JCM 9278 / NBRC 100436 / V24Sta) (Thermoproteus neutrophilus): ctaB (B1YB28)
- Ralstonia nicotianae (strain ATCC BAA-1114 / GMI1000) (Ralstonia solanacearum): ctaB (Q8Y2G4)
- Renibacterium salmoninarum (strain ATCC 33209 / DSM 20767 / JCM 11484 / NBRC 15589 / NCIMB 2235): ctaB (A9WT38)
- Rhizobium etli (strain ATCC 51251 / DSM 11541 / JCM 21823 / NBRC 15573 / CFN 42): ctaB (Q2KBM1)
- Rhizobium etli (strain CIAT 652): ctaB (B3PSB2)
- Rhizobium johnstonii (strain DSM 114642 / LMG 32736 / 3841) (Rhizobium leguminosarum bv. viciae): ctaB (Q1MKI5)
- Rhizobium leguminosarum bv. trifolii (strain WSM2304): ctaB (B5ZSV2)
- Rhizobium meliloti (strain 1021) (Ensifer meliloti) (Sinorhizobium meliloti): ctaB (Q92RG8)
- Rhizobium rhizogenes (strain K84 / ATCC BAA-868) (Agrobacterium radiobacter): ctaB (B9JAP1)
- Rhizorhabdus wittichii (strain DSM 6014 / CCUG 31198 / JCM 15750 / NBRC 105917 / EY 4224 / RW1) (Sphingomonas wittichii): ctaB (A5VD56)
- Rhodococcus jostii (strain RHA1): ctaB (Q0S0I5)
- Rhodopirellula baltica (strain DSM 10527 / NCIMB 13988 / SH1): ctaB (Q7UJF4)
- Rhodopseudomonas palustris (strain ATCC BAA-98 / CGA009): ctaB (Q6NBJ5)
- Rhodopseudomonas palustris (strain BisA53): ctaB (Q07HB2)
- Rhodopseudomonas palustris (strain BisB18): ctaB (Q20X25)
- Rhodopseudomonas palustris (strain BisB5): ctaB (Q13CY5)
- Rhodopseudomonas palustris (strain HaA2): ctaB (Q2IR91)
- Rickettsia africae (strain ESF-5): ctaB (C3PN58)
- Rickettsia akari (strain Hartford): ctaB (A8GN36)
- Rickettsia bellii (strain OSU 85-389): ctaB (A8GVN8)
- Rickettsia bellii (strain RML369-C): ctaB (Q1RI93)
- Rickettsia canadensis (strain McKiel): ctaB (A8EZ97)
- Rickettsia conorii (strain ATCC VR-613 / Malish 7): ctaB (Q92IF1)
- Rickettsia felis (strain ATCC VR-1525 / URRWXCal2) (Rickettsia azadi): ctaB (Q4UM22)
- Rickettsia massiliae (strain Mtu5): ctaB (A8F1B6)
- Rickettsia peacockii (strain Rustic): ctaB (C4K2Q8)
- Rickettsia prowazekii (strain Madrid E): ctaB (Q9ZDI2)
- Rickettsia rickettsii (strain Iowa): ctaB (B0BX58)
- Rickettsia rickettsii (strain Sheila Smith): ctaB (A8GRQ1)
- Rippkaea orientalis (strain PCC 8801 / RF-1) (Cyanothece sp. (strain PCC 8801)): ctaB (B7K336)
- Roseiflexus castenholzii (strain DSM 13941 / HLO8): ctaB (A7NRY4)
- Roseiflexus sp. (strain RS-1): ctaB (A5UPV7)
- Roseobacter denitrificans (strain ATCC 33942 / OCh 114) (Erythrobacter sp. (strain OCh 114)) (Roseobacter denitrificans): ctaB (Q167W1)
- Ruegeria pomeroyi (strain ATCC 700808 / DSM 15171 / DSS-3) (Silicibacter pomeroyi): ctaB (Q5LNX8)
- Ruegeria sp. (strain TM1040) (Silicibacter sp.): ctaB (Q1GE49)
- Ruthia magnifica subsp. Calyptogena magnifica: cyoE (A1AV76)
- Saccharolobus islandicus (strain L.S.2.15 / Lassen #1) (Sulfolobus islandicus): ctaB (C3MQD0)
- Saccharolobus islandicus (strain M.14.25 / Kamchatka #1) (Sulfolobus islandicus): ctaB (C3MW09)
- Saccharolobus islandicus (strain M.16.27) (Sulfolobus islandicus): ctaB (C3N652)
- Saccharolobus islandicus (strain M.16.4 / Kamchatka #3) (Sulfolobus islandicus): ctaB (C4KHL5)
- Saccharolobus islandicus (strain Y.G.57.14 / Yellowstone #1) (Sulfolobus islandicus): ctaB (C3NEK7)
- Saccharolobus islandicus (strain Y.N.15.51 / Yellowstone #2) (Sulfolobus islandicus): ctaB (C3NH36)
- Saccharolobus solfataricus (strain ATCC 35092 / DSM 1617 / JCM 11322 / P2) (Sulfolobus solfataricus): ctaB (Q9UX46)
- Saccharomyces cerevisiae (strain ATCC 204508 / S288c) (Baker's yeast): COX10 (P21592)
- Saccharophagus degradans (strain 2-40 / ATCC 43961 / DSM 17024): cyoE (Q21PS1)
- Saccharopolyspora erythraea (strain ATCC 11635 / DSM 40517 / JCM 4748 / NBRC 13426 / NCIMB 8594 / NRRL 2338): ctaB1 (A4F9B0), ctaB2 (A4FBP2)
- Salinibacter ruber (strain DSM 13855 / M31): ctaB (Q2S012)
- Salinispora arenicola (strain CNS-205): ctaB (A8LW09)
- Salinispora tropica (strain ATCC BAA-916 / DSM 44818 / JCM 13857 / NBRC 105044 / CNB-440): ctaB (A4X9F8)
- Salmonella arizonae (strain ATCC BAA-731 / CDC346-86 / RSK2980): cyoE (A9MM32)
- Salmonella choleraesuis (strain SC-B67): cyoE (Q57SC4)
- Salmonella paratyphi A (strain ATCC 9150 / SARB42): cyoE (Q5PFP5)
- Salmonella paratyphi B (strain ATCC BAA-1250 / SPB7): cyoE (A9MWZ0)
- Salmonella typhi: cyoE (Q8Z8V5)
- Salmonella typhimurium (strain LT2 / SGSC1412 / ATCC 700720): cyoE (Q8ZRC4)
- Schizosaccharomyces pombe (strain 972 / ATCC 24843) (Fission yeast): cox10 (Q9Y7Y4)
- Serratia proteamaculans (strain 568): cyoE (A8GAQ0)
- Shewanella amazonensis (strain ATCC BAA-1098 / SB2B): cyoE (A1SBD7)
- Shewanella baltica (strain OS155 / ATCC BAA-1091): cyoE (A3CYW8)
- Shewanella baltica (strain OS185): cyoE1 (A6WU15), cyoE2 (A6WU49)
- Shewanella baltica (strain OS195): cyoE1 (A9KUX8), cyoE2 (A9KV13)
- Shewanella denitrificans (strain OS217 / ATCC BAA-1090 / DSM 15013): cyoE (Q12IC7)
- Shewanella frigidimarina (strain NCIMB 400): cyoE1 (Q089I2), cyoE2 (Q089F2)
- Shewanella halifaxensis (strain HAW-EB4): cyoE (B0TNS4)
- Shewanella loihica (strain ATCC BAA-1088 / PV-4): cyoE1 (A3Q941), cyoE2 (A3Q9U4)
- Shewanella oneidensis (strain ATCC 700550 / JCM 31522 / CIP 106686 / LMG 19005 / NCIMB 14063 / MR-1): cyoE (Q8E8P7)
- Shewanella pealeana (strain ATCC 700345 / ANG-SQ1): cyoE (A8H9S9)
- Shewanella putrefaciens (strain CN-32 / ATCC BAA-453): cyoE1 (A4YC13), cyoE2 (A4YC85)
- Shewanella sediminis (strain HAW-EB3): cyoE (A8FPN0)
- Shewanella sp. (strain ANA-3): cyoE1 (A0L2E7), cyoE2 (A0L2I3)
- Shewanella sp. (strain MR-4): cyoE1 (Q0HDK5), cyoE2 (Q0HDH7)
- Shewanella sp. (strain MR-7): cyoE1 (Q0HPV6), cyoE2 (Q0HPR0)
- Shewanella sp. (strain W3-18-1): cyoE1 (A1RE49), cyoE2 (A1RE84)
- Shewanella woodyi (strain ATCC 51908 / MS32): cyoE1 (B1KM58), cyoE2 (B1KQ72)
- Shigella boydii serotype 4 (strain Sb227): cyoE (Q325H3)
- Shigella flexneri: cyoE (Q83SF7)
- Shigella sonnei (strain Ss046): cyoE (Q3Z4X5)
- Shouchella clausii (strain KSM-K16) (Alkalihalobacillus clausii): ctaB (Q5WDX4)
- Sinorhizobium fredii (strain NBRC 101917 / NGR234): ctaB (C3MHJ3)
- Sinorhizobium medicae (strain WSM419) (Ensifer medicae): ctaB (A6U6U6)
- Sodalis glossinidius (strain morsitans): cyoE (Q2NV87)
- Solibacter usitatus (strain Ellin6076): ctaB (Q01YC2)
- Sorangium cellulosum (strain So ce56) (Polyangium cellulosum (strain So ce56)): ctaB (A9GEU3)
- Sphingopyxis alaskensis (strain DSM 13593 / LMG 18877 / RB2256) (Sphingomonas alaskensis): ctaB (Q1GTA5)
- Staphylococcus aureus (strain COL): ctaB (Q5HGW8)
- Staphylococcus aureus (strain JH1): ctaB (A6U0T4)
- Staphylococcus aureus (strain JH9): ctaB (A5IS03)
- Staphylococcus aureus (strain MRSA252): ctaB (Q6GHW9)
- Staphylococcus aureus (strain MSSA476): ctaB (Q6GA98)
- Staphylococcus aureus (strain MW2): ctaB (Q8NX68)
- Staphylococcus aureus (strain Mu3 / ATCC 700698): ctaB (A7X128)
- Staphylococcus aureus (strain Mu50 / ATCC 700699): ctaB (Q99UY7)
- Staphylococcus aureus (strain N315): ctaB (Q7A664)
- Staphylococcus aureus (strain NCTC 8325 / PS 47): ctaB (Q2G2B9)
- Staphylococcus aureus (strain Newman): ctaB (A6QFX1)
- Staphylococcus aureus (strain USA300 / TCH1516): ctaB (A8Z1Q1)
- Staphylococcus aureus (strain USA300): ctaB (Q2FHW4)
- Staphylococcus aureus (strain bovine RF122 / ET3-1): ctaB (Q2YX83)
- Staphylococcus carnosus (strain TM300): ctaB (B9DPV9)
- Staphylococcus epidermidis (strain ATCC 12228 / FDA PCI 1200): ctaB (Q8CPM1)
- Staphylococcus epidermidis (strain ATCC 35984 / DSM 28319 / BCRC 17069 / CCUG 31568 / BM 3577 / RP62A): ctaB (Q5HQ51)
- Staphylococcus haemolyticus (strain JCSC1435): ctaB (Q4L5D0)
- Staphylococcus saprophyticus subsp. saprophyticus (strain ATCC 15305 / DSM 20229 / NCIMB 8711 / NCTC 7292 / S-41): ctaB (Q49WP1)
- Stenotrophomonas maltophilia (strain R551-3): cyoE (B4SHI1)
- Streptomyces avermitilis (strain ATCC 31267 / DSM 46492 / JCM 5070 / NBRC 14893 / NCIMB 12804 / NRRL 8165 / MA-4680): ctaB (Q829U3)
- Streptomyces coelicolor (strain ATCC BAA-471 / A3(2) / M145): ctaB (Q9XAC2)
- Streptomyces griseus subsp. griseus (strain JCM 4626 / CBS 651.72 / NBRC 13350 / KCC S-0626 / ISP 5235): ctaB (B1W108)
- Stutzerimonas stutzeri (strain A1501) (Pseudomonas stutzeri): cyoE (A4VS42)
- Sulfolobus acidocaldarius (strain ATCC 33909 / DSM 639 / JCM 8929 / NBRC 15157 / NCIMB 11770): ctaB (Q4J8E4)
- Sulfurisphaera tokodaii (strain DSM 16993 / JCM 10545 / NBRC 100140 / 7) (Sulfolobus tokodaii): ctaB (Q970T4)
- Symbiobacterium thermophilum (strain DSM 24528 / JCM 14929 / IAM 14863 / T): ctaB (Q67ML5)
- Synechococcus elongatus (strain ATCC 33912 / PCC 7942 / FACHB-805) (Anacystis nidulans R2): ctaB (Q31JY9)
- Synechococcus sp. (strain ATCC 27144 / PCC 6301 / SAUG 1402/1) (Anacystis nidulans): ctaB (Q5N1X0)
- Synechococcus sp. (strain CC9311): ctaB (Q0I891)
- Synechococcus sp. (strain CC9605): ctaB (Q3ALZ8)
- Synechococcus sp. (strain CC9902): ctaB (Q3AV04)
- Synechococcus sp. (strain JA-2-3B'a(2-13)) (Cyanobacteria bacterium Yellowstone B-Prime): ctaB (Q2JNL3)
- Synechococcus sp. (strain JA-3-3Ab) (Cyanobacteria bacterium Yellowstone A-Prime): ctaB (Q2JQK9)
- Synechococcus sp. (strain RCC307): ctaB (A5GRR8)
- Synechococcus sp. (strain WH7803): ctaB (A5GMY0)
- Synechocystis sp. (strain ATCC 27184 / PCC 6803 / Kazusa): ctaB (Q79EF2)
- Teredinibacter turnerae (strain ATCC 39867 / T7901): cyoE (C5BKU5)
- Thermobifida fusca (strain YX): ctaB (Q47ND5)
- Thermofilum pendens (strain DSM 2475 / Hrk 5): ctaB (A1RZ10)
- Thermoplasma acidophilum (strain ATCC 25905 / DSM 1728 / JCM 9062 / NBRC 15155 / AMRC-C165): ctaB (Q9HL05)
- Thermoplasma volcanium (strain ATCC 51530 / DSM 4299 / JCM 9571 / NBRC 15438 / GSS1): ctaB (Q979K5)
- Thermosynechococcus vestitus (strain NIES-2133 / IAM M-273 / BP-1): ctaB (Q8DHQ2)
- Thermus thermophilus (strain ATCC 27634 / DSM 579 / HB8): ctaB (Q5SLI3)
- Thermus thermophilus (strain ATCC BAA-163 / DSM 7039 / HB27): ctaB (Q72H22)
- Thioalkalivibrio sulfidiphilus (strain HL-EbGR7): cyoE (B8GPF3)
- Thiobacillus denitrificans (strain ATCC 25259 / T1): ctaB (Q3SLW5)
- Trichodesmium erythraeum (strain IMS101): ctaB (Q114N4)
- Trichormus variabilis (strain ATCC 29413 / PCC 7937) (Anabaena variabilis): ctaB (Q3MFT6)
- Tropheryma whipplei (strain TW08/27) (Whipple's bacillus): ctaB (Q83NK0)
- Tropheryma whipplei (strain Twist) (Whipple's bacillus): ctaB (Q83GF8)
- Verminephrobacter eiseniae (strain EF01-2): ctaB (A1WHP5)
- Vesicomyosocius okutanii subsp. Calyptogena okutanii (strain HA): cyoE (A5CXZ0)
- Vibrio campbellii (strain ATCC BAA-1116): cyoE1 (A7N2M2), cyoE2 (A7N6I9)
- Vibrio parahaemolyticus serotype O3:K6 (strain RIMD 2210633): cyoE1 (Q87IR2), cyoE2 (Q87IH5)
- Vibrio vulnificus (strain CMCP6): cyoE (Q8D6H2)
- Vibrio vulnificus (strain YJ016): cyoE (Q7MDC8)
- Wigglesworthia glossinidia brevipalpis: cyoE (Q8D350)
- Wolbachia pipientis subsp. Culex pipiens (strain wPip): ctaB (B3CN58)
- Wolbachia pipientis wMel: ctaB (Q73I75)
- Wolbachia sp. subsp. Brugia malayi (strain TRS): ctaB (Q5GSX9)
- Wolbachia sp. subsp. Drosophila simulans (strain wRi): ctaB (C0R2X3)
- Xanthomonas campestris pv. campestris (strain 8004): cyoE (Q4UPT7)
- Xanthomonas campestris pv. campestris (strain ATCC 33913 / DSM 3586 / NCPPB 528 / LMG 568 / P 25): cyoE (Q8P487)
- Xanthomonas campestris pv. campestris (strain B100): cyoE (B0RXJ1)
- Xanthomonas citri pv. citri (strain 306): cyoE (Q8PFU4)
- Xanthomonas euvesicatoria pv. vesicatoria (strain 85-10) (Xanthomonas campestris pv. vesicatoria): cyoE (Q3BND5)
- Xanthomonas oryzae pv. oryzae (strain KACC10331 / KXO85): cyoE (Q5GV87)
- Xanthomonas oryzae pv. oryzae (strain MAFF 311018): cyoE (Q2NYG1)
- Xylella fastidiosa (strain 9a5c): cyoE (Q9PDL9)
- Xylella fastidiosa (strain Temecula1 / ATCC 700964): cyoE (Q87DT0)
- Yarrowia lipolytica (strain CLIB 122 / E 150) (Yeast) (Candida lipolytica): COX10 (Q6C0L2)
- Yersinia enterocolitica serotype O:8 / biotype 1B (strain NCTC 13174 / 8081): cyoE (A1JNP6)
- Yersinia pestis: cyoE (Q0WCB5)
- Yersinia pestis (strain Pestoides F): cyoE (A4TPF3)
- Yersinia pestis bv. Antiqua (strain Antiqua): cyoE (Q1C4J8)
- Yersinia pestis bv. Antiqua (strain Nepal516): cyoE (Q1CL75)
- Yersinia pseudotuberculosis serotype I (strain IP32953): cyoE (Q66DU5)
- Yersinia pseudotuberculosis serotype O:1b (strain IP 31758): cyoE (A7FLD4)
- Yersinia pseudotuberculosis serotype O:3 (strain YPIII): cyoE (B1JHT2)
